RHEA:32335: (-)-endo-fenchol dehydrogenase

Enzyme classification: EC 1.1.1.322, (-)-endo-fenchol dehydrogenase
Equation: (1S,2S,4R)-endo-fenchol + NADP(+) = (1S,4R)-fenchone + NADPH + H(+)
Left side:
- (1S,2S,4R)-endo-fenchol [(−)-endo-fenchol]: CHEBI:15405; formula C10H18O, charge 0; SMILES CC1(C)[C@@H]2CC[C@@](C)(C2)[C@@H]1O
- NADP(+) [NADP(3−)]: CHEBI:58349; formula C21H25N7O17P3, charge -3; SMILES NC(=O)c1ccc[n+]([C@@H]2O[C@H](COP(=O)([O-])OP(=O)([O-])OC[C@H]3O[C@@H](n4cnc5c(N)ncnc54)[C@H](OP(=O)([O-])[O-])[C@@H]3O)[C@@H](O)[C@H]2O)c1
Right side:
- (1S,4R)-fenchone: CHEBI:165; formula C10H16O, charge 0; SMILES CC1(C)C(=O)[C@@]2(C)CC[C@@H]1C2
- NADPH [NADPH(4−)]: CHEBI:57783; formula C21H26N7O17P3, charge -4; SMILES NC(=O)C1=CN([C@@H]2O[C@H](COP(=O)([O-])OP(=O)([O-])OC[C@H]3O[C@@H](n4cnc5c(N)ncnc54)[C@H](OP(=O)([O-])[O-])[C@@H]3O)[C@@H](O)[C@H]2O)C=CC1
- H(+) [hydron]: CHEBI:15378; formula H, charge 1; SMILES [H+]
Reaction SMILES (left to right): CC1(C)[C@@H]2CC[C@@](C)(C2)[C@@H]1O.NC(=O)C1=CC=C[N+]([C@@H]2O[C@H](COP(=O)([O-])OP(=O)([O-])OC[C@H]3O[C@@H](N4C=NC5=C4N=CN=C5N)[C@H](OP(=O)([O-])[O-])[C@@H]3O)[C@@H](O)[C@H]2O)=C1>>CC1(C)C(=O)[C@@]2(C)CC[C@@H]1C2.NC(=O)C1=CN([C@@H]2O[C@H](COP(=O)([O-])OP(=O)([O-])OC[C@H]3O[C@@H](N4C=NC5=C4N=CN=C5N)[C@H](OP(=O)([O-])[O-])[C@@H]3O)[C@@H](O)[C@H]2O)C=CC1.[H+]
Status: approved, chemically balanced.
Cross-references: MetaCyc RXN-12955; KEGG R09985
Comment: Published in: Croteau, R. and Felton, N.M. Substrate specificity of monoterpenol dehydrogenases from Foeniculum vulgare and Tanacetum vulgare. Phytochemistry 19 (1980) 1343–1347.
